MNXR95254: Acgbgbside hs intracellular transport

Reaction: penicillin G [side 1] = penicillin G [side 2]
Mass and charge balanced. Transport between compartments.

The same reaction in each source database:
- BiGG ACGBGBSIDEtg (Acgbgbside hs intracellular transport): Beta GalNAc globoside (homo sapiens) [Golgi] = Beta GalNAc globoside (homo sapiens) [cytosol]
- BiGG ACGBGBSIDEtl (Acgbgbside hs intracellular transport): Beta GalNAc globoside (homo sapiens) [lysosome] = Beta GalNAc globoside (homo sapiens) [cytosol]
- BiGG EX_peng_e (Penicillin G exchange): Penicillin G C16H18N2O4S [model boundary] = Penicillin G C16H18N2O4S [extracellular]
- BiGG PENGt1 (Penicillin transport via outer membrane porin): Penicillin G C16H18N2O4S [periplasm] = Penicillin G C16H18N2O4S [extracellular]
- VMH ACGBGBSIDEtg: beta GalNAc globoside [cytosol] => beta GalNAc globoside [Golgi]
- VMH ACGBGBSIDEtl: beta GalNAc globoside [cytosol] => beta GalNAc globoside [lysosome]
